MNXR168747: reaction in the MetaNetX namespace

Reaction: 1,2-dioctanoyl-sn-glycero-3-phospho-(1D-myo-inositol) (MNXM101196) + phosphate (MNXM9) = 1,2-dioctanoyl-sn-glycero-3-phospho-(1-D-myo-inositol-4-phosphate) (MNXM146755) + H2O (WATER)
Mass and charge balanced.
Compounds:
- 1,2-dioctanoyl-sn-glycero-3-phospho-(1D-myo-inositol) (MNXM101196; chebi:65221), C25H46O13P, charge -1, SMILES CCCCCCCC(=O)OC[C@H](COP(=O)([O-])O[C@@H]1[C@H](O)[C@H](O)[C@@H](O)[C@H](O)[C@H]1O)OC(=O)CCCCCCC
- phosphate (MNXM9; chebi:43474), HO4P, charge -2, SMILES [H]OP(=O)([O-])[O-]
- 1,2-dioctanoyl-sn-glycero-3-phospho-(1-D-myo-inositol-4-phosphate) (MNXM146755; chebi:85468), C25H45O16P2, charge -3, SMILES CCCCCCCC(=O)OC[C@H](COP(=O)([O-])O[C@H]1[C@H](O)[C@@H](O)[C@H](OP(=O)([O-])[O-])[C@@H](O)[C@H]1O)OC(=O)CCCCCCC
- H2O (WATER; mnx:WATER), H2O, charge 0, SMILES [H]O[H]

The same reaction in each source database:
- Rhea 45836: 1,2-dioctanoyl-sn-glycero-3-phospho-(1-D-myo-inositol-4-phosphate) + H2O = 1,2-dioctanoyl-sn-glycero-3-phospho-(1D-myo-inositol) + phosphate
